Relationship between previous pulmonary tuberculosis and risk of lung cancer in the future
The relationship between previous pulmonary tuberculosis and risk of lung cancer in the future. Yongwei Qin, et al. Infect Agent Cancer. 2022;17:20. PMC9078090, F3

The role of COX-2 in tumorigenesis. COX-2 is induced in the DC cells and monocytes infected with M.tb. On the one hand, promotion of tumor metastasis of COX-2 depends on the p-Akt-NF-κB pathway affecting the activity of MMP-9. On the other hand, up-regulation of COX-2 can increase BCL-2 synthesis to inhibit apoptosis, and BCL-2 inhibits mitochondrial-mediated apoptosis pathway, mitochondrial dysfunction aggravates DNA damage, which further promotes cell mitosis and tumorigenesis

Candidate Homo sapiens genes, from OCR of the figure and alias matching: MT1JP, NCAPG2, AKT1, AKT2, AKT3, NFKB1, RELA, RELB, REL, NFKB2, MMP9, BCL2, PTGS2
